V-type proton ATPase subunit B, kidney isoform (gene ATP6V1B1, UniProt P15313, HMDBP01294, locus 2p13.1); also called Endomembrane proton pump 58 kDa subunit, V-ATPase subunit B 1, Vacuolar proton pump subunit B 1

Organism: Homo sapiens
Location: Endomembrane system; Peripheral membrane protein
General function: Involved in ATP binding
Specific function: Non-catalytic subunit of the peripheral V1 complex of vacuolar ATPase. V-ATPase is responsible for acidifying a variety of intracellular compartments in eukaryotic cells
Domains: ATP-synt_ab (PF00006), ATP-synt_ab_C (PF00306), ATP-synt_ab_N (PF02874)

Associated metabolites
Calcium; Adenosine triphosphate; ADP; Phosphate; Water

Gene Ontology
Component: macromolecular complex; protein complex; proton-transporting two-sector atpase complex; proton-transporting v-type atpase, v1 domain; proton-transporting two-sector atpase complex, catalytic domain
Function: hydrolase activity, acting on acid anhydrides, catalyzing transmembrane movement of substances; transporter activity; hydrolase activity, acting on acid anhydrides; catalytic activity; hydrogen ion transmembrane transporter activity; monovalent inorganic cation transmembrane transporter activity; inorganic cation transmembrane transporter activity; cation transmembrane transporter activity; ion transmembrane transporter activity; substrate-specific transmembrane transporter activity; transmembrane transporter activity; atp binding; hydrolase activity; adenyl ribonucleotide binding; adenyl nucleotide binding; purine nucleoside binding; nucleoside binding; binding; hydrogen ion transporting atp synthase activity, rotational mechanism; proton-transporting atpase activity, rotational mechanism
Process: atp synthesis coupled proton transport; atp biosynthetic process; metabolic process; nitrogen compound metabolic process; cellular nitrogen compound metabolic process; nucleobase, nucleoside, nucleotide and nucleic acid metabolic process; nucleobase, nucleoside and nucleotide metabolic process; nucleoside phosphate metabolic process; nucleotide metabolic process; proton transport; purine nucleotide metabolic process; purine nucleotide biosynthetic process; purine nucleoside triphosphate biosynthetic process; purine ribonucleoside triphosphate biosynthetic process; establishment of localization; transport; purine nucleoside triphosphate metabolic process; purine ribonucleoside triphosphate metabolic process; atp metabolic process; hydrogen transport

References
PMID 14702039, PMID 15489334, PMID 2527371, PMID 12444018, PMID 9916796, PMID 12414817, PMID 12579397